12 reactions in ModelSEED biochemistry, ordered through shared intermediates.

1. rxn22138 | GumD | di-trans,poly-cis-Undecaprenyl phosphate + UDP-GLUCOSE <=> UMP + alpha-D-glucopyranosyl-diphosphoundecaprenol | EC 2.7.8.31
2. rxn22140 | alpha-D-glucopyranosyl-diphosphoundecaprenol glucosyltransferase | alpha-D-glucopyranosyl-diphosphoundecaprenol + UDP-GLUCOSE <=> UDP + H+ + D-Glc-beta-(1,4)-Glc-alpha-1-diphosphoundecaprenol | EC 2.4.1.-; dG'0 -2.1 +/- 0.5 kcal/mol (eQuilibrator)
3. rxn22135 | GDP-mannose:D-Glc-beta-(1->4)-Glc-alpha-1-diphospho-ditrans,octacis-undecaprenol 3-alpha-mannosyltransferase | GDP-mannose + D-Glc-beta-(1,4)-Glc-alpha-1-diphosphoundecaprenol <=> GDP + H+ + D-Man-alpha-(1,3)-D-Glc-beta-(1,4)-Glc-alpha-1-diphosphoundecaprenol | EC 2.4.1.252
4. rxn22137 | UDP-glucuronate:D-Man-alpha-(1->3)-D-Glc-beta-(1->4)-D-Glc-alpha-1-diphospho-ditrans,octacis-undecaprenol beta-1,2-glucuronyltransferase | UDPglucuronate + D-Man-alpha-(1,3)-D-Glc-beta-(1,4)-Glc-alpha-1-diphosphoundecaprenol <=> UDP + H+ + GlcA-beta-(1,2)-D-Man-alpha-(1,3)-D-Glc-beta-(1,4)-Glc-alpha-1-diphosphoundecaprenol | EC 2.4.1.264; dG'0 -1.3 +/- 0.6 kcal/mol (eQuilibrator)
5. rxn22136 | GumI | GDP-mannose + GlcA-beta-(1,2)-D-Man-alpha-(1,3)-D-Glc-beta-(1,4)-Glc-alpha-1-diphosphoundecaprenol <=> GDP + H+ + D-Man-beta-(1->4)-GlcA-beta-(1->2)-D-Man-alpha-(1->3)-D-Glc-beta-(1->4)-D-Glc-alpha-1-diphospho-ditrans,octacis-undecaprenol | EC 2.4.1.251
6. rxn22150 | xanthan acetylase (GumF) | Acetyl-CoA + D-Man-beta-(1->4)-GlcA-beta-(1->2)-D-Man-alpha-(1->3)-D-Glc-beta-(1->4)-D-Glc-alpha-1-diphospho-ditrans,octacis-undecaprenol <=> CoA + D-Man-beta-(1,4)- GlcA-beta-(1,2)-6-O-acetyl-D-Man-alpha-(1,3)-D-Glc-beta-(1,4)-Glc-alpha-1-diphosphoundecaprenol | dG'0 0.1 +/- 0.6 kcal/mol (eQuilibrator)
7. rxn22151 | beta-D-mannose-(1,4)-beta-D-glucoronate-(1,2)-alpha-N-acetyl-D-mannosyl-(1,3)-beta-D-glucosyl-(1,4)-alpha-D-glucosyl-diphosphoundecaprenol mannosyl acetylase | Acetyl-CoA + D-Man-beta-(1,4)- GlcA-beta-(1,2)-6-O-acetyl-D-Man-alpha-(1,3)-D-Glc-beta-(1,4)-Glc-alpha-1-diphosphoundecaprenol <=> CoA + N-acetyl-D-Man-beta-(1,4)- GlcA-beta-(1,2)-N-acetyl-D-Man-alpha-(1,3)-D-Glc-beta-(1,4)-Glc-alpha-1-diphosphoundecaprenol | dG'0 0.1 +/- 0.6 kcal/mol (eQuilibrator)
8. rxn22153 | RXN-11804.c | N-acetyl-D-Man-beta-(1,4)- GlcA-beta-(1,2)-N-acetyl-D-Man-alpha-(1,3)-D-Glc-beta-(1,4)-Glc-alpha-1-diphosphoundecaprenol <=> Bactoprenyl diphosphate + Xanthan
9. rxn37093 | GumD | UDP-glucose + di-trans,poly-cis-Undecaprenyl phosphate <=> UMP + alpha-D-glucopyranosyl-diphosphoundecaprenol | EC 2.7.8.31
10. rxn37094 | alpha-D-glucopyranosyl-diphosphoundecaprenol glucosyltransferase | UDP-glucose + alpha-D-glucopyranosyl-diphosphoundecaprenol <=> UDP + H+ + D-Glc-beta-(1,4)-Glc-alpha-1-diphosphoundecaprenol | EC 2.4.1.-; dG'0 -1.4 +/- 0.6 kcal/mol (eQuilibrator)
11. rxn22148 | xanthan synthase | 4,6-CH3(COO-)C-D-Man-beta-(1->4)-GlcA-beta-(1->2)-6-O-acetyl-D-Man-alpha-(1->3)-D-Glc-beta-(1->4)-D-Glc-alpha-1-diphospho-ditrans,octacis-undecaprenol <=> Bactoprenyl diphosphate + Xanthan
12. rxn22152 | phosphoenolpyruvate:D-Man-beta-(1->4)-GlcA-beta-(1->2)-D-Man-alpha-(1->3)-D-Glc-beta-(1->4)-D-Glc-alpha-1-diphospho-ditrans,octacis-undecaprenol 4,6-O-(1-carboxyethan-1,1-diyl)transferase | Phosphoenolpyruvate + D-Man-beta-(1,4)- GlcA-beta-(1,2)-6-O-acetyl-D-Man-alpha-(1,3)-D-Glc-beta-(1,4)-Glc-alpha-1-diphosphoundecaprenol => Phosphate + 4,6-CH3(COO-)C-D-Man-beta-(1->4)-GlcA-beta-(1->2)-6-O-acetyl-D-Man-alpha-(1->3)-D-Glc-beta-(1->4)-D-Glc-alpha-1-diphospho-ditrans,octacis-undecaprenol | EC 2.5.1.95

These steps belong to the MetaCyc pathway xanthan biosynthesis.
Classes: Glycan Biosynthesis; Glycan Pathways; Carbohydrate Biosynthesis